Ost48, Oligosaccharyltransferase 48kD subunit (Drosophila melanogaster)

Lipid-related gene in the LIPID MAPS Proteome Database (LMP008890). Gene ID 31849. UniProt Q24319.

Synonyms: anon-EST:Liang-1.11; CG9022; clone 1.11; Dmel\CG9022; DmOST50; DrOST; ost48; OST48; OST48/WBP1; Ots48
Alternate names: CG9022-PA; Ost48-PA; oligosaccaryltransferase 48kDa subunit; oligosaccharyltransferase 48kD subunit
Map Location: 8C14-8C14
EC Number: 2.4.99.18
Catalytic Activity: Dolichyl diphosphooligosaccharide + [protein]- L-asparagine = dolichyl diphosphate + a glycoprotein with the oligosaccharide chain attached by N-beta-D-glycosyl linkage to a protein L-asparagine.
Function: Essential subunit of the N-oligosaccharyl transferase (OST) complex which catalyzes the transfer of a high mannose oligosaccharide from a lipid-linked oligosaccharide donor to an asparagine residue within an Asn-X-Ser/Thr consensus motif in nascent polypeptide chains.
Pathway: Protein modification; protein glycosylation.
Similarity: Belongs to the DDOST 48 kDa subunit family. {ECO:0000305}.
Subcellular Location: Endoplasmic reticulum membrane {ECO:0000250}; Single-pass type I membrane protein {ECO:0000250}.
Subunit: Component of the oligosaccharyltransferase (OST) complex. {ECO:0000250}.
KEGG pathways: N-Glycan biosynthesis; Protein processing in endoplasmic reticulum
Reactome pathways: SRP-dependent cotranslational protein targeting to membrane
GO function: dolichyl-diphosphooligosaccharide-protein glycotransferase activity (IEA)
GO process: Golgi organization (IMP); lipid particle organization (IMP); neurogenesis (IMP); protein N-linked glycosylation via asparagine (IEA)
GO component: endoplasmic reticulum membrane (IEA); integral component of membrane (IEA); lipid particle (IDA)
Domains: Dolichyl-diphosphooligosaccharide--protein glycosyltransferase subunit WBP1